S-2-Hydroxyacids1 (cpd28124) in ModelSEED biochemistry

formula C2H3O3R, charge 0; SMILES *C(=O)C(O)O

Synonyms: an (S)-2-hydroxyacid; an (S)-2-hydroxycarboxylate

MetaCyc S-2-Hydroxyacids1

Formed in:
- H2O + S-2-Haloacids <=> Halides + S-2-Hydroxyacids1 (rxn18914, EC 3.8.1.11)
- H2O + R-2-Haloacids <=> Halides + S-2-Hydroxyacids1 (rxn18915, EC 3.8.1.10)
- H2O + S-2-Haloacids <=> H+ + Halide + S-2-Hydroxyacids1 (rxn43682)
- H2O + R-2-Haloacids <=> H+ + Halide + S-2-Hydroxyacids1 (rxn44851, EC 3.8.1.9)
Consumed in:
- O2 + S-2-Hydroxyacids1 <=> H2O2 + H+ + 2-Oxo-carboxylates (rxn27094, EC 1.1.3.15)